MNXR132087: reaction in the MetaNetX namespace

Reaction: S-adenosyl-L-homocysteine + 1-(2,4-Dimethoxy-3,5-dichloro-6-hydroxyphenyl)hexan-1-one = (S)-S-adenosyl-L-methionine + 1-(2-Methoxy-3,5-dichloro-4,6-dihydroxyphenyl)hexan-1-one
Not balanced or not checked.
EC numbers: 2.1.1

The same reaction in each source database:
- SABIO-RK 13504: S-Adenosyl-L-methionine + 1-(2-Methoxy-3,5-dichloro-4,6-dihydroxyphenyl)hexan-1-one = S-Adenosyl-L-homocysteine + 1-(2,4-Dimethoxy-3,5-dichloro-6-hydroxyphenyl)hexan-1-one
